Organism: Leptospira biflexa serovar Patoc (strain Patoc 1 / Ames)

Sub-pathway: biotin from 7,8-diaminononanoate
Step 2 of 2: Biotin synthase, gene bioB (LBF_0798), UniProt B0SDC5, EC 2.8.1.6
  (4R,5S)-dethiobiotin + (sulfur carrier)-SH + 2 reduced [2Fe-2S]-[ferredoxin] + 2 S-adenosyl-L-methionine = (sulfur carrier)-H + biotin + 2 5'-deoxyadenosine + 2 L-methionine + 2 oxidized [2Fe-2S]-[ferredoxin] [RHEA:22060]
  Cofactors: [4Fe-4S] cluster, [2Fe-2S] cluster
  Function: Catalyzes the conversion of dethiobiotin (DTB) to biotin by the insertion of a sulfur atom into dethiobiotin via a radical-based mechanism.
  Evidence for the pathway: by sequence model

Pathway: biotin biosynthesis (cofactor biosynthesis) in Leptospira biflexa serovar Patoc (strain Patoc 1 / Ames).
